Automatic matches of the figure's words to Homo sapiens gene names (unchecked): SRC, SMAD2, SMAD3, MTOR, SMAD4, ZAP70, IDO1, AR

Caption: Key immune signaling pathways regulating tumor-associated immunosuppression. In macrophages, CSF-1 or IL-34 binds to the CSF-1 receptor, inducing rapid dimerization and autophosphorylation of tyrosine residues. This activation triggers downstream signaling through the PI3K/AKT and JAK/STAT pathways, regulating macrophage polarization. CTLA-4, which is expressed on activated T cells, binds to CD80/CD86 on APCs. Upon engagement, CTLA-4 signaling dephosphorylates TCR signaling components, inhibiting CD3 and ZAP70 activation and suppressing the RAS signaling pathway. CTLA-4 signaling disrupts AKT phosphorylation, negatively regulating the cell cycle and suppressing key transcription factors such as NF-κB, AP-1, and NF-AT. PD-1 interacts with its ligands, leading to the phosphorylation of two tyrosine residues on its cytoplasmic tail. This phosphorylation recruits SHP-1 and SHP-2 to the ITSM motif, inhibiting the PI3K/AKT/mTOR pathway, reducing metabolic activity, and promoting T cell exhaustion. In the case of TGF-βR2 ligand binding, the receptor activates and facilitates PI3K and AKT signaling through physical interaction with the PI3K subunit. This cascade leads to mTOR kinase activation, which drives translational responses. Collectively, these signaling pathways induce IDO1 activation, which converts tryptophan to kynurenine, thereby enhancing tumor immune evasion through immune suppression. The CD39/CD73 pathway hydrolyzes extracellular ATP into adenosine, an immunosuppressive metabolite. Adenosine prevents tyrosine phosphorylation of ZAP70, AKT, and ERK1/2 in naive αCD3/CD28-stimulated CD8+ T cells, impairing their activation
Paper: Glioblastoma at the crossroads: current understanding and future therapeutic horizons. Shilpi Singh, et al. Signal Transduct Target Ther. 2025;10(NA). PMC12238593, F6
Pathway figure: Key immune signaling pathways regulating tumor-associated immunosuppression
